Pathway: D-galactonate degradation
Organism: Escherichia coli (strain SMS-3-5 / SECEC)

Class: Carbohydrate acid metabolism

Sub-pathway: D-glyceraldehyde 3-phosphate and pyruvate from D-galactonate
Step 1 of 3: D-galactonate dehydratase 1, gene dgoD1 (EcSMS35_1095), UniProt B1LPS5, EC 4.2.1.6
  D-galactonate = 2-dehydro-3-deoxy-D-galactonate + H2O [RHEA:18649]
  Cofactors: Mg(2+)
  Function: Catalyzes the dehydration of D-galactonate to 2-keto-3-deoxy-D-galactonate.
  Evidence for the pathway: by sequence model
Step 1 of 3: D-galactonate dehydratase 2, gene dgoD2 (EcSMS35_4057), UniProt B1LL17, EC 4.2.1.6
  D-galactonate = 2-dehydro-3-deoxy-D-galactonate + H2O [RHEA:18649]
  Cofactors: Mg(2+)
  Function: Catalyzes the dehydration of D-galactonate to 2-keto-3-deoxy-D-galactonate.
  Evidence for the pathway: by sequence model
